Fulvestrant (part 13 of 19)
Homo sapiens, Comparative Toxicogenomics Database, MeSH D000077267

- [bisphenol A co-treated with Fulvestrant] affects the methylation of PCNX2 gene (PMID 31601247)
- [bisphenol F co-treated with Fulvestrant] results in decreased methylation of PCNX2 gene (PMID 31601247)
- [bisphenol A co-treated with Fulvestrant] results in increased methylation of PCP4 gene (PMID 31601247)
- [bisphenol A co-treated with Fulvestrant] results in increased methylation of PCSK1 gene (PMID 31601247)
- [bisphenol A co-treated with Fulvestrant] results in increased methylation of PCSK7 gene (PMID 31601247)
- [bisphenol S co-treated with Fulvestrant] results in increased methylation of PCSK9 gene (PMID 31601247)
- [bisphenol A co-treated with Fulvestrant] results in decreased methylation of PCYOX1L gene (PMID 31601247)
- [bisphenol S co-treated with Fulvestrant] results in increased methylation of PCYT2 gene (PMID 31601247)
- [bisphenol A co-treated with Fulvestrant] results in increased methylation of PDCD11 gene (PMID 31601247)
- [bisphenol S co-treated with Fulvestrant] results in increased methylation of PDCD1LG2 gene (PMID 31601247)
- [bisphenol A co-treated with Fulvestrant] results in increased methylation of PDCD4 gene (PMID 31601247)
- [bisphenol A co-treated with Fulvestrant] results in increased methylation of PDCD6 gene (PMID 31601247)
- [bisphenol A co-treated with Fulvestrant] results in decreased methylation of PDE10A gene (PMID 31601247)
- [bisphenol A co-treated with Fulvestrant] results in decreased methylation of PDE1B gene (PMID 31601247)
- [bisphenol A co-treated with Fulvestrant] results in increased methylation of PDE2A gene (PMID 31601247)
- [bisphenol A co-treated with Fulvestrant] results in increased methylation of PDE4B gene (PMID 31601247)
- [bisphenol A co-treated with Fulvestrant] results in increased methylation of PDE4D gene (PMID 31601247)
- [bisphenol A co-treated with Fulvestrant] results in increased methylation of PDE7B gene (PMID 31601247)
- Fulvestrant inhibits the reaction [Cadmium Chloride results in increased expression of PDGFA mRNA] (PMID 17125913)
- Fulvestrant inhibits the reaction [Cadmium results in increased expression of PDGFA mRNA] (PMID 17125913)
- [bisphenol S co-treated with Fulvestrant] results in decreased methylation of PDGFA-DT gene (PMID 31601247)
- [bisphenol A co-treated with Fulvestrant] results in decreased methylation of PDGFC gene (PMID 31601247)
- [bisphenol A co-treated with Fulvestrant] results in increased methylation of PDGFD gene (PMID 31601247)
- Fulvestrant inhibits the reaction [Cadmium Chloride results in increased phosphorylation of PDGFRA protein] (PMID 17125913)
- Fulvestrant inhibits the reaction [Cadmium results in increased phosphorylation of PDGFRA protein] (PMID 17125913)
- [bisphenol A co-treated with Fulvestrant] results in decreased methylation of PDHA1 gene (PMID 31601247)
- [bisphenol A co-treated with Fulvestrant] results in decreased methylation of PDIK1L gene (PMID 31601247)
- [bisphenol A co-treated with Fulvestrant] results in increased methylation of PDK2 gene (PMID 31601247)
- [bisphenol A co-treated with Fulvestrant] results in increased methylation of PDK3 gene (PMID 31601247)
- [bisphenol A co-treated with Fulvestrant] results in decreased methylation of PDLIM1 gene (PMID 31601247)
- [bisphenol A co-treated with Fulvestrant] results in increased methylation of PDSS2 gene (PMID 31601247)
- [bisphenol A co-treated with Fulvestrant] results in increased methylation of PDX1 gene (PMID 31601247)
- [bisphenol A co-treated with Fulvestrant] results in decreased methylation of PDZD2 gene (PMID 31601247)
- Fulvestrant inhibits the reaction [arsenite results in increased expression of PDZK1 mRNA] (PMID 31646340)
- Fulvestrant inhibits the reaction [Cadmium results in increased expression of PDZK1 mRNA] (PMID 31646340)
- Fulvestrant inhibits the reaction [Estradiol results in increased expression of PDZK1 mRNA] (PMID 14605097, 31646340)
- [bisphenol A co-treated with Fulvestrant] results in decreased methylation of PDZK1IP1 gene (PMID 31601247)
- [bisphenol A co-treated with Fulvestrant] results in decreased methylation of PDZRN3 gene (PMID 31601247)
- [bisphenol A co-treated with Fulvestrant] results in increased methylation of PEBP4 gene (PMID 31601247)
- [bisphenol A co-treated with Fulvestrant] results in decreased methylation of PEX1 gene (PMID 31601247)
- [bisphenol F co-treated with Fulvestrant] results in increased methylation of PEX10 gene (PMID 31601247)
- [bisphenol F co-treated with Fulvestrant] results in increased methylation of PEX16 gene (PMID 31601247)
- [bisphenol A co-treated with Fulvestrant] results in increased methylation of PEX5L gene (PMID 31601247)
- [bisphenol A co-treated with Fulvestrant] results in increased methylation of PFKFB2 gene (PMID 31601247)
- [bisphenol A co-treated with Fulvestrant] results in increased methylation of PFKFB3 gene (PMID 31601247)
- [bisphenol S co-treated with Fulvestrant] results in decreased methylation of PGAM5 gene (PMID 31601247)
- [bisphenol A co-treated with Fulvestrant] affects the methylation of PGAP4 gene (PMID 31601247)
- [bisphenol S co-treated with Fulvestrant] results in increased methylation of PGCKA1 gene (PMID 31601247)
- [bisphenol A co-treated with Fulvestrant] results in increased methylation of PGD gene (PMID 31601247)
- [bisphenol A co-treated with Fulvestrant] results in increased methylation of PGGHG gene (PMID 31601247)
- [bisphenol A co-treated with Fulvestrant] results in increased methylation of PGLYRP1 gene (PMID 31601247)
- [bisphenol A co-treated with Fulvestrant] results in decreased methylation of PGM2 gene (PMID 31601247)
- Fulvestrant binds to and results in decreased activity of PGR protein (PMID 25752796)
- Fulvestrant inhibits the reaction [1,7-diphenyl-5-heptene-3-one results in increased expression of PGR mRNA] (PMID 19654927)
- Fulvestrant inhibits the reaction [2,2',4,4'-tetrabromodiphenyl ether results in increased expression of PGR mRNA] (PMID 30796839)
- Fulvestrant inhibits the reaction [27-hydroxycholesterol results in increased expression of PGR mRNA] (PMID 17872378)
- Fulvestrant inhibits the reaction [2-amino-1-methyl-6-phenylimidazo(4,5-b)pyridine results in increased expression of PGR protein alternative form] (PMID 15319301)
- Fulvestrant inhibits the reaction [4-hydroxy-equilenin results in increased expression of PGR mRNA] (PMID 20540524)
- Fulvestrant inhibits the reaction [alternariol results in increased expression of PGR protein] (PMID 23665424)
- Fulvestrant inhibits the reaction [arsenite results in increased expression of PGR mRNA] (PMID 31646340)
- Fulvestrant inhibits the reaction [arsenite results in increased expression of PGR protein] (PMID 11014213)
- Fulvestrant inhibits the reaction [beta-hexachlorocyclohexane results in increased expression of PGR mRNA] (PMID 20206645)
- Fulvestrant inhibits the reaction [bifenthrin results in increased expression of PGR mRNA] (PMID 24938463)
- Fulvestrant inhibits the reaction [bisphenol A analog results in increased expression of PGR mRNA] (PMID 11391616)
- Fulvestrant inhibits the reaction [bisphenol AF results in increased expression of PGR mRNA] (PMID 29389661)
- Fulvestrant inhibits the reaction [bisphenol A results in increased expression of PGR mRNA] (PMID 10411312, 11391616, 29389661)
- Fulvestrant inhibits the reaction [bisphenol F results in increased expression of PGR mRNA] (PMID 34831106)
- Fulvestrant inhibits the reaction [bisphenol S results in increased expression of PGR mRNA] (PMID 29389661, 34831106)
- Fulvestrant inhibits the reaction [Cadmium results in increased expression of PGR mRNA] (PMID 31646340)
- Fulvestrant inhibits the reaction [chromous chloride results in increased expression of PGR mRNA] (PMID 12746304)
- Fulvestrant inhibits the reaction [chromous chloride results in increased expression of PGR protein] (PMID 12746304)
- Fulvestrant inhibits the reaction [cobaltous chloride results in increased expression of PGR mRNA] (PMID 12746304)
- Fulvestrant inhibits the reaction [cobaltous chloride results in increased expression of PGR protein] (PMID 12746304)
- Fulvestrant inhibits the reaction [cupric chloride results in increased expression of PGR mRNA] (PMID 12746304)
- Fulvestrant inhibits the reaction [cupric chloride results in increased expression of PGR protein] (PMID 12746304)
- Fulvestrant inhibits the reaction [desmethylicaritin results in increased expression of PGR mRNA] (PMID 15541416, 16323292)
- Fulvestrant inhibits the reaction [Diarylheptanoids results in increased expression of PGR mRNA] (PMID 19654927)
- Fulvestrant inhibits the reaction [Dichlorodiphenyl Dichloroethylene results in increased expression of PGR mRNA] (PMID 20206645)
- Fulvestrant inhibits the reaction [Diethylstilbestrol results in increased expression of PGR mRNA] (PMID 11391616)
- Fulvestrant inhibits the reaction [Estradiol results in decreased expression of PGR protein alternative form] (PMID 15806153)
- Fulvestrant inhibits the reaction [Estradiol results in increased expression of PGR mRNA] (PMID 10411312, 11391616, 12746304)
- Fulvestrant inhibits the reaction [Estradiol results in increased expression of PGR protein] (PMID 11014213, 12746304, 16892383)
- Fulvestrant inhibits the reaction [Estradiol results in increased expression of PGR protein alternative form] (PMID 15319301)
- Fulvestrant inhibits the reaction [Estrogens results in increased expression of PGR protein alternative form] (PMID 15806153)
- Fulvestrant inhibits the reaction [Estrone results in decreased expression of PGR protein alternative form] (PMID 15806153)
- Fulvestrant inhibits the reaction [gamma-terpinene results in increased expression of PGR mRNA] (PMID 31393563)
- Fulvestrant inhibits the reaction [icariin results in increased expression of PGR mRNA] (PMID 15541416)
- Fulvestrant inhibits the reaction [icaritin results in increased expression of PGR mRNA] (PMID 16323292)
- Fulvestrant inhibits the reaction [isobavachin results in increased expression of PGR mRNA] (PMID 16892383)
- Fulvestrant inhibits the reaction [isobavachin results in increased expression of PGR protein] (PMID 16892383)
- Fulvestrant inhibits the reaction [lead chloride results in increased expression of PGR mRNA] (PMID 12746304)
- Fulvestrant inhibits the reaction [lead chloride results in increased expression of PGR protein] (PMID 12746304)
- Fulvestrant inhibits the reaction [Limonene results in increased expression of PGR mRNA] (PMID 31393563)
- Fulvestrant inhibits the reaction [linalool results in increased expression of PGR mRNA] (PMID 31393563)
- Fulvestrant inhibits the reaction [linalyl acetate results in increased expression of PGR mRNA] (PMID 31393563)
- Fulvestrant inhibits the reaction [Mercuric Chloride results in increased expression of PGR mRNA] (PMID 12746304)
- Fulvestrant inhibits the reaction [Mercuric Chloride results in increased expression of PGR protein] (PMID 12746304)
- Fulvestrant inhibits the reaction [Mycotoxins results in increased expression of PGR protein] (PMID 23665424)
- Fulvestrant inhibits the reaction [nickel chloride results in increased expression of PGR mRNA] (PMID 12746304)
- Fulvestrant inhibits the reaction [nickel chloride results in increased expression of PGR protein] (PMID 12746304)
- Fulvestrant inhibits the reaction [o,p'-DDT results in increased expression of PGR mRNA] (PMID 20206645)
- Fulvestrant inhibits the reaction [pentabrominated diphenyl ether 100 results in increased expression of PGR mRNA] (PMID 30796839)
- Fulvestrant inhibits the reaction [Tea Tree Oil results in increased expression of PGR mRNA] (PMID 31393563)
- Fulvestrant inhibits the reaction [terpinenol-4 results in increased expression of PGR mRNA] (PMID 31393563)
- Fulvestrant inhibits the reaction [Vanadates results in increased expression of PGR mRNA] (PMID 12746304)
- Fulvestrant inhibits the reaction [Vanadates results in increased expression of PGR protein] (PMID 12746304)
- Fulvestrant inhibits the reaction [zearalenol results in increased expression of PGR protein] (PMID 21803136)
- Fulvestrant inhibits the reaction [Zearalenone results in increased expression of PGR protein] (PMID 21803136)
- [bisphenol F co-treated with Fulvestrant] results in increased methylation of PGRMC1 gene (PMID 31601247)
- [bisphenol S co-treated with Fulvestrant] results in increased methylation of PHACTR1 gene (PMID 31601247)
- Estradiol inhibits the reaction [Fulvestrant results in decreased expression of PHB2 mRNA] (PMID 31646340)
- Fulvestrant inhibits the reaction [arsenite results in increased expression of PHB2 mRNA] (PMID 31646340)
- Fulvestrant inhibits the reaction [Cadmium results in increased expression of PHB2 mRNA] (PMID 31646340)
- [bisphenol F co-treated with Fulvestrant] results in decreased methylation of PHF19 gene (PMID 31601247)
- [bisphenol A co-treated with Fulvestrant] results in decreased methylation of PHF21A gene (PMID 31601247)
- [bisphenol A co-treated with Fulvestrant] results in increased methylation of PHF3 gene (PMID 31601247)
- [bisphenol A co-treated with Fulvestrant] results in decreased methylation of PHF8 gene (PMID 31601247)
- [bisphenol S co-treated with Fulvestrant] results in increased methylation of PHLDB1 gene (PMID 31601247)
- [bisphenol A co-treated with Fulvestrant] results in decreased methylation of PHLDB2 gene (PMID 31601247)
- [bisphenol A co-treated with Fulvestrant] results in decreased methylation of PHLDB3 gene (PMID 31601247)
- [bisphenol A co-treated with Fulvestrant] results in decreased methylation of PHTF2 gene (PMID 31601247)
- [bisphenol F co-treated with Fulvestrant] results in increased methylation of PHYHIPL gene (PMID 31601247)
- [bisphenol A co-treated with Fulvestrant] results in decreased methylation of PHYKPL gene (PMID 31601247)
- [bisphenol F co-treated with Fulvestrant] results in increased methylation of PI15 gene (PMID 31601247)
- [bisphenol A co-treated with Fulvestrant] results in increased methylation of PI16 gene (PMID 31601247)
- [bisphenol A co-treated with Fulvestrant] results in decreased methylation of PI3 gene (PMID 31601247)
- [bisphenol A co-treated with Fulvestrant] results in decreased methylation of PI4K2B gene (PMID 31601247)
- [bisphenol A co-treated with Fulvestrant] results in decreased methylation of PI4KA gene (PMID 31601247)
- [bisphenol A co-treated with Fulvestrant] results in increased methylation of PIEZO1 gene (PMID 31601247)
- [bisphenol A co-treated with Fulvestrant] results in decreased methylation of PIEZO2 gene (PMID 31601247)
- [bisphenol S co-treated with Fulvestrant] results in decreased methylation of PIGG gene (PMID 31601247)
- [bisphenol A co-treated with Fulvestrant] results in increased methylation of PIGL gene (PMID 31601247)
- [bisphenol A co-treated with Fulvestrant] results in increased methylation of PIGS gene (PMID 31601247)
- [bisphenol A co-treated with Fulvestrant] results in increased methylation of PIGT gene (PMID 31601247)
- [bisphenol A co-treated with Fulvestrant] results in increased methylation of PIGV gene (PMID 31601247)
- [bisphenol A co-treated with Fulvestrant] affects the methylation of PIK3CB gene (PMID 31601247)
- [bisphenol A co-treated with Fulvestrant] results in increased methylation of PIK3R3 gene (PMID 31601247)
- [bisphenol S co-treated with Fulvestrant] results in decreased methylation of PIKFYVE gene (PMID 31601247)
- [bisphenol A co-treated with Fulvestrant] results in decreased methylation of PIN4 gene (PMID 31601247)
- [bisphenol A co-treated with Fulvestrant] results in decreased methylation of PINX1 gene (PMID 31601247)
- [bisphenol S co-treated with Fulvestrant] results in increased methylation of PIP5K1B gene (PMID 31601247)
- [bisphenol A co-treated with Fulvestrant] results in increased methylation of PIP5K1C gene (PMID 31601247)
- [bisphenol F co-treated with Fulvestrant] results in increased methylation of PIP5K1C gene (PMID 31601247)
- [bisphenol F co-treated with Fulvestrant] results in decreased methylation of PIPOX gene (PMID 31601247)
- [bisphenol S co-treated with Fulvestrant] results in increased methylation of PIRT gene (PMID 31601247)
- [bisphenol F co-treated with Fulvestrant] results in increased methylation of PITHD1 gene (PMID 31601247)
- [bisphenol A co-treated with Fulvestrant] results in decreased methylation of PITRM1 gene (PMID 31601247)
- [bisphenol A co-treated with Fulvestrant] results in increased methylation of PITX1-AS1 gene (PMID 31601247)
- [bisphenol A co-treated with Fulvestrant] results in increased methylation of PKD1L2 gene (PMID 31601247)
- [bisphenol S co-treated with Fulvestrant] results in increased methylation of PKHD1 gene (PMID 31601247)
- [bisphenol A co-treated with Fulvestrant] results in decreased methylation of PKIA gene (PMID 31601247)
- Fulvestrant inhibits the reaction [3,4,5,3',4'-pentachlorobiphenyl results in increased expression of PKM mRNA] (PMID 28284859)
- Fulvestrant inhibits the reaction [3,4,5,3',4'-pentachlorobiphenyl results in increased expression of PKM protein] (PMID 28284859)
- Fulvestrant inhibits the reaction [Estradiol results in increased phosphorylation of and affects the localization of PKM protein] (PMID 32078667)
- Fulvestrant inhibits the reaction [Glucose promotes the reaction [Estradiol results in increased phosphorylation of PKM protein]] (PMID 32078667)
- [bisphenol A co-treated with Fulvestrant] results in increased methylation of PKN1 gene (PMID 31601247)
- [bisphenol S co-treated with Fulvestrant] results in increased methylation of PKNOX2 gene (PMID 31601247)
- [bisphenol A co-treated with Fulvestrant] results in increased methylation of PKP1 gene (PMID 31601247)
- [bisphenol A co-treated with Fulvestrant] results in decreased methylation of PLA2G12A gene (PMID 31601247)
- [bisphenol A co-treated with Fulvestrant] results in decreased methylation of PLA2G3 gene (PMID 31601247)
- [bisphenol A co-treated with Fulvestrant] results in decreased methylation of PLAT gene (PMID 31601247)
- [bisphenol A co-treated with Fulvestrant] affects the methylation of PLCB1 gene (PMID 31601247)
- [bisphenol S co-treated with Fulvestrant] results in increased methylation of PLCB1 gene (PMID 31601247)
- [bisphenol F co-treated with Fulvestrant] results in increased methylation of PLCB2 gene (PMID 31601247)
- [bisphenol S co-treated with Fulvestrant] results in decreased methylation of PLCD3 gene (PMID 31601247)
- [bisphenol A co-treated with Fulvestrant] results in increased methylation of PLCG2 gene (PMID 31601247)
- [bisphenol A co-treated with Fulvestrant] results in increased methylation of PLCH1 gene (PMID 31601247)
- [bisphenol A co-treated with Fulvestrant] results in increased methylation of PLCH2 gene (PMID 31601247)
- [bisphenol F co-treated with Fulvestrant] results in increased methylation of PLCH2 gene (PMID 31601247)
- [bisphenol F co-treated with Fulvestrant] results in decreased methylation of PLCL1 gene (PMID 31601247)
- [bisphenol A co-treated with Fulvestrant] results in increased methylation of PLCXD2 gene (PMID 31601247)
- [bisphenol A co-treated with Fulvestrant] results in increased methylation of PLD5 gene (PMID 31601247)
- [bisphenol A co-treated with Fulvestrant] results in increased methylation of PLEC gene (PMID 31601247)
- [bisphenol A co-treated with Fulvestrant] results in increased methylation of PLEK2 gene (PMID 31601247)
- [bisphenol S co-treated with Fulvestrant] results in increased methylation of PLEK2 gene (PMID 31601247)
- [bisphenol A co-treated with Fulvestrant] results in increased methylation of PLEKHB1 gene (PMID 31601247)
- [bisphenol F co-treated with Fulvestrant] results in increased methylation of PLEKHG4B gene (PMID 31601247)
- [bisphenol A co-treated with Fulvestrant] results in increased methylation of PLEKHH1 gene (PMID 31601247)
- [bisphenol S co-treated with Fulvestrant] results in increased methylation of PLEKHH2 gene (PMID 31601247)
- [bisphenol S co-treated with Fulvestrant] results in increased methylation of PLEKHO1 gene (PMID 31601247)
- [bisphenol A co-treated with Fulvestrant] results in decreased methylation of PLEKHS1 gene (PMID 31601247)
- [bisphenol A co-treated with Fulvestrant] results in increased methylation of PLET1 gene (PMID 31601247)
- Fulvestrant inhibits the reaction [Estradiol results in increased expression of PLK1 protein] (PMID 20208560)
- Fulvestrant promotes the reaction [RB1 protein binds to PLK1 promoter] (PMID 21367843)
- Fulvestrant promotes the reaction [SIN3B protein binds to PLK1 promoter] (PMID 21367843)
- RB1 mutant form inhibits the reaction [Fulvestrant promotes the reaction [SIN3B protein binds to PLK1 promoter]] (PMID 21367843)
- [bisphenol A co-treated with Fulvestrant] results in decreased methylation of PLOD2 gene (PMID 31601247)
- [bisphenol A co-treated with Fulvestrant] results in increased methylation of PLOD3 gene (PMID 31601247)
- [bisphenol A co-treated with Fulvestrant] results in decreased methylation of PLP2 gene (PMID 31601247)
- [bisphenol A co-treated with Fulvestrant] results in decreased methylation of PLPP1 gene (PMID 31601247)
- [bisphenol A co-treated with Fulvestrant] results in increased methylation of PLPP3 gene (PMID 31601247)
- [bisphenol A co-treated with Fulvestrant] results in increased methylation of PLPPR2 gene (PMID 31601247)
- [bisphenol A co-treated with Fulvestrant] results in increased methylation of PLPPR5 gene (PMID 31601247)
- [bisphenol A co-treated with Fulvestrant] results in increased methylation of PLS3 gene (PMID 31601247)
- [bisphenol A co-treated with Fulvestrant] results in decreased methylation of PLVAP gene (PMID 31601247)
- [bisphenol A co-treated with Fulvestrant] results in decreased methylation of PLXNA2 gene (PMID 31601247)
- [bisphenol A co-treated with Fulvestrant] results in decreased methylation of PLXNA4 gene (PMID 31601247)
- [bisphenol A co-treated with Fulvestrant] results in decreased methylation of PLXNC1 gene (PMID 31601247)
- [bisphenol A co-treated with Fulvestrant] affects the methylation of PMEPA1 gene (PMID 31601247)
- [bisphenol A co-treated with Fulvestrant] results in decreased methylation of PMFBP1 gene (PMID 31601247)
- [bisphenol A co-treated with Fulvestrant] results in decreased methylation of PML gene (PMID 31601247)
- [bisphenol A co-treated with Fulvestrant] results in decreased methylation of PMP2 gene (PMID 31601247)
- [bisphenol A co-treated with Fulvestrant] results in decreased methylation of PMS1 gene (PMID 31601247)
- [bisphenol A co-treated with Fulvestrant] results in increased methylation of PNKD gene (PMID 31601247)
- [bisphenol A co-treated with Fulvestrant] results in increased methylation of PNMA8B gene (PMID 31601247)
- [bisphenol A co-treated with Fulvestrant] affects the methylation of PNOC gene (PMID 31601247)
- [bisphenol F co-treated with Fulvestrant] results in increased methylation of PNOC gene (PMID 31601247)
- [bisphenol A co-treated with Fulvestrant] results in decreased methylation of PNPLA4 gene (PMID 31601247)
- [bisphenol A co-treated with Fulvestrant] results in decreased methylation of PNPLA5 gene (PMID 31601247)
- [bisphenol A co-treated with Fulvestrant] results in decreased methylation of PNPLA6 gene (PMID 31601247)
- [bisphenol A co-treated with Fulvestrant] results in increased methylation of PNPLA7 gene (PMID 31601247)
- [bisphenol A co-treated with Fulvestrant] results in decreased methylation of PNRC1 gene (PMID 31601247)
- [bisphenol A co-treated with Fulvestrant] results in increased methylation of POFUT3 gene (PMID 31601247)
- [bisphenol A co-treated with Fulvestrant] results in increased methylation of POGLUT1 gene (PMID 31601247)
- [bisphenol A co-treated with Fulvestrant] results in decreased methylation of POLN gene (PMID 31601247)
- [bisphenol A co-treated with Fulvestrant] results in increased methylation of POLR1A gene (PMID 31601247)
- [bisphenol F co-treated with Fulvestrant] results in increased methylation of POLR1H gene (PMID 31601247)
- [bisphenol A co-treated with Fulvestrant] results in increased methylation of POLR3D gene (PMID 31601247)
- [bisphenol A co-treated with Fulvestrant] results in decreased methylation of POLR3E gene (PMID 31601247)
- [bisphenol A co-treated with Fulvestrant] results in decreased methylation of POM121L2 gene (PMID 31601247)
- [bisphenol S co-treated with Fulvestrant] results in increased methylation of POMC gene (PMID 31601247)
- [bisphenol S co-treated with Fulvestrant] results in increased methylation of POSTN gene (PMID 31601247)
- [bisphenol A co-treated with Fulvestrant] results in increased methylation of POU2AF2 gene (PMID 31601247)
- [bisphenol F co-treated with Fulvestrant] results in increased methylation of POU2F2 gene (PMID 31601247)
- Fulvestrant inhibits the reaction [Estradiol results in increased expression of POU5F1 mRNA] (PMID 22132214)
- Fulvestrant inhibits the reaction [bisphenol A results in increased expression of PPARG mRNA] (PMID 32623698)
- [bisphenol A co-treated with Fulvestrant] affects the methylation of PPARGC1A gene (PMID 31601247)
- [bisphenol S co-treated with Fulvestrant] results in increased methylation of PPARGC1A gene (PMID 31601247)
- [bisphenol A co-treated with Fulvestrant] results in decreased methylation of PPFIBP2 gene (PMID 31601247)
- [bisphenol A co-treated with Fulvestrant] results in increased methylation of PPL gene (PMID 31601247)
- [bisphenol F co-treated with Fulvestrant] results in increased methylation of PPM1B gene (PMID 31601247)
- [bisphenol F co-treated with Fulvestrant] results in increased methylation of PPM1F gene (PMID 31601247)
- [bisphenol A co-treated with Fulvestrant] results in increased methylation of PPP1R12C gene (PMID 31601247)
- [bisphenol F co-treated with Fulvestrant] results in increased methylation of PPP1R13B-DT gene (PMID 31601247)
- [bisphenol A co-treated with Fulvestrant] results in increased methylation of PPP1R1A gene (PMID 31601247)
- [bisphenol A co-treated with Fulvestrant] results in increased methylation of PPP1R26 gene (PMID 31601247)
- [bisphenol A co-treated with Fulvestrant] results in increased methylation of PPP1R36 gene (PMID 31601247)
- [bisphenol A co-treated with Fulvestrant] results in increased methylation of PPP2R2A gene (PMID 31601247)
- [bisphenol A co-treated with Fulvestrant] affects the methylation of PPP2R2B gene (PMID 31601247)
- [bisphenol A co-treated with Fulvestrant] results in decreased methylation of PPP2R2C gene (PMID 31601247)
- [bisphenol F co-treated with Fulvestrant] results in increased methylation of PPP2R2C gene (PMID 31601247)
- [bisphenol A co-treated with Fulvestrant] results in increased methylation of PPP2R5C gene (PMID 31601247)
- [bisphenol F co-treated with Fulvestrant] results in increased methylation of PPP3CB gene (PMID 31601247)
- [bisphenol A co-treated with Fulvestrant] results in increased methylation of PPP3CC gene (PMID 31601247)
- [bisphenol A co-treated with Fulvestrant] results in increased methylation of PPP4R1L gene (PMID 31601247)
- [bisphenol A co-treated with Fulvestrant] results in increased methylation of PPP5C gene (PMID 31601247)
- [bisphenol S co-treated with Fulvestrant] results in decreased methylation of PPP5C gene (PMID 31601247)
- [bisphenol A co-treated with Fulvestrant] results in increased methylation of PRAM1 gene (PMID 31601247)
- [bisphenol S co-treated with Fulvestrant] results in decreased methylation of PRAP1 gene (PMID 31601247)
- [bisphenol A co-treated with Fulvestrant] results in increased methylation of PRCC gene (PMID 31601247)
- [bisphenol A co-treated with Fulvestrant] results in decreased methylation of PRDM13 gene (PMID 31601247)
- [bisphenol A co-treated with Fulvestrant] affects the methylation of PRDM16 gene (PMID 31601247)
- [bisphenol S co-treated with Fulvestrant] results in increased methylation of PRDM16 gene (PMID 31601247)
- [bisphenol S co-treated with Fulvestrant] results in increased methylation of PRDM2 gene (PMID 31601247)
- [bisphenol A co-treated with Fulvestrant] results in increased methylation of PRDM4 gene (PMID 31601247)
- [bisphenol F co-treated with Fulvestrant] results in decreased methylation of PRDM5 gene (PMID 31601247)
- [bisphenol A co-treated with Fulvestrant] affects the methylation of PRDM6 gene (PMID 31601247)
- [bisphenol S co-treated with Fulvestrant] results in decreased methylation of PRDX3 gene (PMID 31601247)
- [bisphenol A co-treated with Fulvestrant] results in increased methylation of PRECSIT gene (PMID 31601247)
- [Fulvestrant results in increased expression of TGFB1 protein] which results in increased expression of PRF1 mRNA (PMID 20145137)
- [bisphenol F co-treated with Fulvestrant] results in decreased methylation of PRG2 gene (PMID 31601247)
- [bisphenol A co-treated with Fulvestrant] results in increased methylation of PRIM2 gene (PMID 31601247)
- [bisphenol A co-treated with Fulvestrant] results in decreased methylation of PRKAB1 gene (PMID 31601247)
- [bisphenol A co-treated with Fulvestrant] results in increased methylation of PRKAG2 gene (PMID 31601247)
- [bisphenol F co-treated with Fulvestrant] results in increased methylation of PRKAG2 gene (PMID 31601247)
- [bisphenol A co-treated with Fulvestrant] results in decreased methylation of PRKAR1B gene (PMID 31601247)
- [bisphenol A co-treated with Fulvestrant] results in increased methylation of PRKCB gene (PMID 31601247)
- [bisphenol A co-treated with Fulvestrant] results in increased methylation of PRKCH gene (PMID 31601247)
